Organism: Salmonella dublin (strain CT_02021853)

Member: L-fucose mutarotase, gene fucU (SeD_A3303), UniProt B5FTY3, EC 5.1.3.29
  alpha-L-fucose = beta-L-fucose [RHEA:25580]
  Location: Cytoplasm
  Function: Involved in the anomeric conversion of L-fucose.
  Evidence for the pathway: by sequence model

Pathway: L-fucose metabolism (carbohydrate metabolism) in Salmonella dublin (strain CT_02021853).
